Schematic diagram illustrating the role of proteins encoded DEGs and DASGs and others on AMPA-receptor signaling and synaptic plasticity
Genes associated with cognitive performance in the Morris water maze: an RNA-seq study. Vasiliy V. Reshetnikov, et al. Sci Rep. 2020;10:22078. PMC7744575, F6

Schematic diagram illustrating the role of proteins encoded DEGs and DASGs and others on AMPA-receptor signaling and synaptic plasticity. mRNA expression of NSF-attachment protein alpha (Napa), pentraxin 1 (Nptx1, NP1), synaptotagmin 7 (Syt7), neurogranin (Nrgn, Ng), Slc8a2, and Camk2b was higher in the HP group (corresponding to the proteins highlighted in red). The HP group also has an increased flip/flop transcript ratio of subunits Glur1 and Glur2. The flip isoform renders AMPA receptors less prone to desensitization as compared to the flop isoform, but AMPA receptor affinity for glutamate remains unchanged,. Fast, excitatory synaptic transmission in the brain is primarily mediated by two types of ionotropic glutamatergic receptors: AMPA and NMDA receptors. Calcium entry through postsynaptic NMDA receptors activates intracellular signaling cascades including calmodulin (CaM) and CaMK2 signaling. Ng concentrates CaM to participate in postsynaptic signaling processes,. Ng phosphorylation by PKC disrupts its binding to CaM, thereby leading to the activation of the CaMK2β signaling pathway and induction of LTP. CaMK2β potentiates ion channel function of AMPA receptor via direct phosphorylation of AMPA receptor subunits. Another kinase, PKA, phosphorylates the C-terminal domain of AMPA receptor subunits and thus controls synaptic trafficking that underlies plasticity. Syt7 is essential specifically for Ca2+-induced AMPA receptor recruitment during LTP and contributes to the rapid decrease of cytoplasmic Ca2+ levels back to baseline after neuronal activation, thereby contributing to the modulation of synaptic plasticity. NP1 drives the clustering of AMPA receptors at the postsynaptic membrane, promotes excitatory synaptogenesis, and mediates synaptic recruitment of AMPA receptor,. Thus, phosphorylation of AMPA receptor mediated by CaMK2β as well as an increased level of Napa, Nptx1, and Syt7 and the increased flip/flop isoform ratio of GluR1 and GluR2 during LTP potentiate ion channel function, cause desensitization, and increase the levels of synaptic AMPA receptors.

Text mining of the figure suggests these Homo sapiens genes: SYT7, NAPA, SLC8A2
